Pathway: AMP biosynthesis via salvage pathway
Organism: Listeria monocytogenes serovar 1/2a (strain ATCC BAA-679 / EGD-e)

Class: Purine metabolism

Sub-pathway: AMP from ADP
Step 1 of 1: Adenylate kinase, gene adk (lmo2611), UniProt Q8Y449, EC 2.7.4.3
  AMP + ATP = 2 ADP [RHEA:12973]
  Location: Cytoplasm
  Function: Catalyzes the reversible transfer of the terminal phosphate group between ATP and AMP. Plays an important role in cellular energy homeostasis and in adenine nucleotide metabolism.
  Evidence for the pathway: by sequence model

Sub-pathway: AMP from adenine
Step 1 of 1: Adenine phosphoribosyltransferase, gene apt (lmo1524), UniProt P0A2X5, EC 2.4.2.7
  AMP + diphosphate = 5-phospho-alpha-D-ribose 1-diphosphate + adenine [RHEA:16609]
  Location: Cytoplasm
  Function: Catalyzes a salvage reaction resulting in the formation of AMP, that is energically less costly than de novo synthesis.
  Evidence for the pathway: by sequence model
